FMN regulon
Rhizobium etli CFN 42, RegPrecise 3

Biological process: Riboflavin biosynthesis
Effector: Flavin mononucleotide
Regulator family: RF00050
Regulog: FMN - Rhizobiales
Regulator type: RNA regulatory element
Size: 2 genes in 2 operons
Method: comparative genomics reconstruction; positions are relative to the first gene's start codon

Regulated operons:
- ribN. Element: GCTGTTCTCAGGGCG... at -299 (score 112.4). Genes: ribN (RHE_CH01591): Riboflavin permease, EamA family.
- ribH2. Element: GCCGTTCTCAGGGCG... at -221 (score 117.1). Genes: ribH2 (RHE_CH02688): 6,7-dimethyl-8-ribityllumazine synthase (EC 2.5.1.9).
